A drug

Properties
* Formula: C19H23ClN2. HCl
* Exact mass: 350.1317
* Mol weight: 351.31

Efficacy
* Antidepressant, Serotonin-noradrenaline reuptake inhibitor (SNRI)

Diseases
* Obsessive-compulsive disorder

Targets
* SLC6A4 (HTT)
* SLC6A2 (NAT1)

Pathways of the targets
* Synaptic vesicle cycle (hsa04721)
* Serotonergic synapse (hsa04726)

Metabolism
* Enzyme: CYP2D6; CYP1A2, CYP3A4, CYP2C19

Class
* Neuropsychiatric agent
* DG01730  Non-selective monoamine reuptake inhibitor
* DG01728  Tricyclic antidepressant
* Metabolizing enzyme substrate
* DG01892  CYP1A2 substrate
* DG01639  CYP2C19 substrate
* DG01644  CYP2D6 substrate
* DG01633  CYP3A/CYP3A4 substrate
* DG02913  CYP3A4 substrate

Name of this drug: Clomipramine hydrochloride (JP19/USP)
KEGG drug D00811
Also called: Anafranil (TN)

Classification
* Anatomical Therapeutic Chemical (ATC) classification > N NERVOUS SYSTEM > N06 PSYCHOANALEPTICS > N06A ANTIDEPRESSANTS > N06AA Non-selective monoamine reuptake inhibitors > N06AA04 Clomipramine
* USP drug classification > Antidepressants > Tricyclics > Clomipramine
* Therapeutic category of drugs in Japan > 1  Agents affecting nervous system and sensory organs > 11  Agents affecting central nervous system > 117  Psychotropics > 1174  Imipramines
* Therapeutic category of drugs in Japan > 1  Agents affecting nervous system and sensory organs > 11  Agents affecting central nervous system > 117  Psychotropics > 1179  Others
* Drug groups > Neuropsychiatric agent > DG01730  Non-selective monoamine reuptake inhibitor > DG00929  Clomipramine
* Drug groups > Neuropsychiatric agent > DG01728  Tricyclic antidepressant > DG00929  Clomipramine
* Drug groups > Metabolizing enzyme substrate > DG01892  CYP1A2 substrate > DG00929  Clomipramine
* Drug groups > Metabolizing enzyme substrate > DG01639  CYP2C19 substrate > DG00929  Clomipramine
* Drug groups > Metabolizing enzyme substrate > DG01644  CYP2D6 substrate > DG00929  Clomipramine
* Drug groups > Metabolizing enzyme substrate > DG01633  CYP3A/CYP3A4 substrate > DG02913  CYP3A4 substrate > DG00929  Clomipramine
* Target-based classification of drugs > Transporters > Solute carrier family > SLC6 > SLC6A2 (NAT1)
* Target-based classification of drugs > Transporters > Solute carrier family > SLC6 > SLC6A4 (HTT)
* Drugs listed in the Japanese Pharmacopoeia > Chemicals
* Drug metabolizing enzymes and transporters [br08309.html] > Drug metabolizing enzymes
* Pharmacogenomic biomarkers [br08341.html] > Polymorphisms and mutations affecting drug response

Comment
* Therapeutic category: 1174 1179
* ATC code: N06AA04
* Chemical structure group: DG00929
* Product (DG00929): D00811<JP/US>

Cross-references
* CAS: 17321-77-6
* PubChem: 7847876
* ChEBI: 3755
* LigandBox: D00811
* J-GLOBAL: J290.331H
